Compound: 3-Ketolactose
KEGG compound C05403

Properties
  Formula: C12H20O11
  Exact mass: 340.1006
  Mol weight: 340.28

Reactions
  Lactose + Acceptor <=> 3-Ketolactose + Reduced acceptor (R01680, EC 1.1.99.13)
  3-Ketolactose + H2O <=> 3-Keto-beta-D-galactose + beta-D-Glucose (R04783, EC 3.2.1.23)

Comment
  Same as: G10531

Cross-references
  PubChem: 7770
  ChEBI: 27571
  NIKKAJI: J680.764J
